A KEGG module

Required orthologs, block by block:
Step 1: complex of cytochrome o ubiquinol oxidase subunit II (cyoA, K02297) + cytochrome o ubiquinol oxidase subunit I (cyoB, K02298) + cytochrome o ubiquinol oxidase subunit III (cyoC, K02299) + cytochrome o ubiquinol oxidase subunit IV (cyoD, K02300) Genes: E. coli cyoA, cyoB, cyoC, cyoD.

Logical definition:
K02297+K02298+K02299+K02300

The module described above: Cytochrome o ubiquinol oxidase
KEGG module M00417
Type: Pathway module

Pathways:
* Oxidative phosphorylation (map00190)
* Metabolic pathways (map01100)
